(12S)-hydroperoxy-(5Z,8Z,10E,14Z)-eicosatetraenoate + 2 glutathione = (12S)-hydroxy-(5Z,8Z,10E,14Z)-eicosatetraenoate + glutathione disulfide + H2O
Rhea reaction RHEA:50708

Participants:
- (12S)-hydroperoxy-(5Z,8Z,10E,14Z)-eicosatetraenoate [12(S)-HPETE(1−)]: CHEBI:57444; formula C20H31O4, charge -1; SMILES CCCCC/C=C\C[C@@H](/C=C/C=C\C/C=C\CCCC(=O)[O-])OO
- 2 x glutathione [glutathionate(1−)]: CHEBI:57925; formula C10H16N3O6S, charge -1; SMILES [NH3+][C@@H](CCC(=O)N[C@@H](CS)C(=O)NCC(=O)[O-])C(=O)[O-]
- (12S)-hydroxy-(5Z,8Z,10E,14Z)-eicosatetraenoate [12(S)-HETE(1−)]: CHEBI:90680; formula C20H31O3, charge -1; SMILES CCCCC/C=C\C[C@H](O)/C=C/C=C\C/C=C\CCCC(=O)[O-]
- glutathione disulfide [glutathione disulfide(2−)]: CHEBI:58297; formula C20H30N6O12S2, charge -2; SMILES [NH3+][C@@H](CCC(=O)N[C@@H](CSSC[C@H](NC(=O)CC[C@H]([NH3+])C(=O)[O-])C(=O)NCC(=O)[O-])C(=O)NCC(=O)[O-])C(=O)[O-]
- H2O [water]: CHEBI:15377; formula H2O, charge 0; SMILES O
Reaction SMILES (left to right): CCCCC/C=C\C[C@@H](/C=C/C=C\C/C=C\CCCC(=O)[O-])OO.[NH3+][C@@H](CCC(=O)N[C@@H](CS)C(=O)NCC(=O)[O-])C(=O)[O-].[NH3+][C@@H](CCC(=O)N[C@@H](CS)C(=O)NCC(=O)[O-])C(=O)[O-]>>CCCCC/C=C\C[C@H](O)/C=C/C=C\C/C=C\CCCC(=O)[O-].[NH3+][C@@H](CCC(=O)N[C@@H](CSSC[C@H](NC(=O)CC[C@H]([NH3+])C(=O)[O-])C(=O)NCC(=O)[O-])C(=O)NCC(=O)[O-])C(=O)[O-].[H]O[H]
Status: approved, chemically balanced.
Gene Ontology function: GO:0047066 phospholipid-hydroperoxide glutathione peroxidase activity
Cross-references: Reactome R-HSA-2161999.4
Specific form of: a hydroperoxy polyunsaturated fatty acid + 2 glutathione = a hydroxy polyunsaturated fatty acid + glutathione disulfide + H2O (RHEA:19057)

Enzymes curated in Swiss-Prot (22 proteins, 12 organisms):
- Homo sapiens (Human): GPX1, Glutathione peroxidase 1 (P07203; physiological direction left-to-right; experimental; PMID:11115402, PMID:36608588); GPX4, Phospholipid hydroperoxide glutathione peroxidase GPX4 (P36969; physiological direction left-to-right; experimental; PMID:11115402, PMID:36608588)
- Mus musculus (Mouse): Gpx4, Phospholipid hydroperoxide glutathione peroxidase GPX4 (O70325; physiological direction left-to-right; by similarity); Gpx1, Glutathione peroxidase 1 (P11352; physiological direction left-to-right; experimental; PMID:9195979)
- Bos taurus (Bovine): GPX1, Glutathione peroxidase 1 (P00435; physiological direction left-to-right; by similarity); GPX4, Phospholipid hydroperoxide glutathione peroxidase (Q9N2J2; physiological direction left-to-right; by similarity)
- Callithrix jacchus (White-tufted-ear marmoset) (Simia Jacchus): GPX1, Glutathione peroxidase 1 (Q0EF99; physiological direction left-to-right; by similarity); GPX4, Phospholipid hydroperoxide glutathione peroxidase (Q32QL6; physiological direction left-to-right; by similarity)
- Hylobates lar (Lar gibbon) (White-handed gibbon): GPX4, Phospholipid hydroperoxide glutathione peroxidase (Q4AEH1; physiological direction left-to-right; by similarity); GPX1, Glutathione peroxidase 1 (Q4AEI2; physiological direction left-to-right; by similarity)
- Macaca fuscata fuscata (Japanese macaque): GPX4, Phospholipid hydroperoxide glutathione peroxidase (Q4AEH0; physiological direction left-to-right; by similarity); GPX1, Glutathione peroxidase 1 (Q865R2; physiological direction left-to-right; by similarity)
- Oryctolagus cuniculus (Rabbit): GPX1, Glutathione peroxidase 1 (P11909; physiological direction left-to-right; by similarity)
- Pan troglodytes (Chimpanzee): GPX1, Glutathione peroxidase 1 (Q0EFA0; physiological direction left-to-right; by similarity)
- Pongo pygmaeus (Bornean orangutan): GPX4, Phospholipid hydroperoxide glutathione peroxidase (Q4AEH2; physiological direction left-to-right; by similarity); GPX1, Glutathione peroxidase 1 (Q4AEI3; physiological direction left-to-right; by similarity)
- Rattus norvegicus (Rat): Gpx1, Glutathione peroxidase 1 (P04041; physiological direction left-to-right; by similarity); Gpx4, Phospholipid hydroperoxide glutathione peroxidase (P36970; physiological direction left-to-right; by similarity)
- Sapajus apella (Brown-capped capuchin) (Cebus apella): GPX4, Phospholipid hydroperoxide glutathione peroxidase (Q4AEG9; physiological direction left-to-right; by similarity); GPX1, Glutathione peroxidase 1 (Q4AEI1; physiological direction left-to-right; by similarity)
- Sus scrofa (Pig): GPX4, Phospholipid hydroperoxide glutathione peroxidase (P36968; physiological direction left-to-right; by similarity); GPX1, Glutathione peroxidase 1 (Q8MJ14; physiological direction left-to-right; by similarity)

Literature: PMID:11115402, PMID:36608588, PMID:9195979
